Regulon: KojR regulon
Species: Thermoanaerobacter italicus Ab9
Database: RegPrecise 3
Biological process: Kojibiose utilization
Effector: Kojibiose
Regulator family: LacI
Regulator locus tag: Thit_0753
Regulog: KojR - Thermoanaerobacterales
Regulator type: Transcription factor
Regulation mode: repressor
Size: 6 genes in 2 operons
Method: comparative genomics reconstruction; positions are relative to the first gene's start codon

Regulated operons:
Operon kojP-kojE-kojF-kojG-pgmB
  Site: TATCCAAAACGTTTCGGATA at -49 (score 6.3)
  kojP (Thit_0754): Kojibiose phosphorylase (EC 2.4.1.230)
  kojE (Thit_0755): Kojibiose ABC transporter, substrate-binding protein
  kojF (Thit_0756): Kojibiose ABC transporter, permease protein 1
  kojG (Thit_0757): Kojibiose ABC transporter, permease protein 2
  pgmB (Thit_0758): Beta-phosphoglucomutase (EC 5.4.2.6)
Operon kojR
  Site: CAACCAAAACGTTTTGGAAA at -33 (score 6.7)
  kojR (Thit_0753): Kojibiose utilization transcriptional regulator KojR, LacI family
